Vmn1r37 (MGI:MGI:2159442)
Organism: Mus musculus
Type: Gene Ontology causal activity model

Annotated activities:
- Vmn1r37 acts causally upstream of or within response to pheromone [sequence similarity: PMID 11802169]
- Vmn1r37 has pheromone binding [sequence similarity: PMID 11802169]
- Vmn1r37 has pheromone receptor activity [sequence similarity: PMID 11802169]
Other statements:
- Vmn1r37 (located in plasma membrane) [sequence similarity: PMID 11802169]